Ccn5 (MGI:MGI:1328326)
GO-CAM causal activity model. Organism: Mus musculus.

Annotated activities:
- Ccn5 has growth factor activity [PMID 9742130]
- Ccn5 acts causally upstream of or within regulation of cell growth [PMID 9742130]
Other statements:
- Ccn5 (located in plasma membrane) [PMID 9742130]